Transferrin[Fe(II)]2 <=> Apotransferrin + 2 Fe2+
KEGG reaction R04124

[Equation]
Transferrin[Fe(II)]2 <=> Apotransferrin + 2 Fe2+

[Compounds]
- Transferrin[Fe(II)]2 (C03029)
- Apotransferrin (C05780)
- Fe2+ (C14818, Fe)

[Pathways]
- Porphyrin metabolism (map00860)

[Comment]
- following after R04123, subsequently importing iron(2+)

[References]
- Thorstensen K and Romslo I. The role of transferrin in the mechanism of cellular iron uptake. Biochem J 271:1-9 (1990) PMID:2222403
